A compound

Properties
Formula: C17H19NO5
Exact mass: 317.1263
Mol weight: 317.34

The compound described above: Crinamidine
KEGG compound C12168

Cross-references
PubChem: 14315
KNApSAcK: C00024382
NIKKAJI: J14.114C
